# CDC28

Organism: Candida albicans
Source: iPTMnet
Note: the organism is that of the substrates

Substrates (phosphorylation sites) (3):
- CDC11 (septin): S394 (UniProt); PMID 17765684
- MOB2 (Mob2p): S44 (UniProt); S51 (UniProt); S67 (UniProt); S97 (UniProt); PMID 21593210
- SEC2 (guanine nucleotide exchange factor): S584 (UniProt); PMID 20639857
